MNXR194648: reaction in the MetaNetX namespace

Reaction: 5,7-dihydroxy-4-methylphthalide (MNXM102029) + (2E,6E)-farnesyl diphosphate (MNXM1363833) = 4-farnesyl-3,5-dihydroxy-6-methylphthalide (MNXM1128684) + diphosphate (MNXM11)
Mass and charge balanced.
Compounds:
- 5,7-dihydroxy-4-methylphthalide (MNXM102029; chebi:68194), C9H8O4, charge 0, SMILES CC1=C(O)C=C(O)C2=C1COC2=O
- (2E,6E)-farnesyl diphosphate (MNXM1363833; chebi:175763), C15H25O7P2, charge -3, SMILES CC(C)=CCC/C(C)=C/CC/C(C)=C/COP(=O)([O-])OP(=O)([O-])[O-]
- 4-farnesyl-3,5-dihydroxy-6-methylphthalide (MNXM1128684; chebi:167386), C24H32O4, charge 0, SMILES CC(C)=CCC/C(C)=C/CC/C(C)=C/CC1=C(O)C(C)=C2COC(=O)C2=C1O
- diphosphate (MNXM11; chebi:33019), HO7P2, charge -3, SMILES [H]OP(=O)([O-])OP(=O)([O-])[O-]

The same reaction in each source database:
- Rhea 66676: 5,7-dihydroxy-4-methylphthalide + (2E,6E)-farnesyl diphosphate = 4-farnesyl-3,5-dihydroxy-6-methylphthalide + diphosphate
